Candidate Homo sapiens genes, from OCR of the figure and alias matching: HK2, F2, PHGDH, GCLC, PGAM1, LDHA, PDK1, FASN, IDH2, IDH1, GOT2, GLS, FH

Caption: Metabolic pathways associated with cancer. Pathways involved in central carbon metabolism are presented. Metabolic enzymes that are often upregulated in cancer and serve as potential therapeutic targets are shown in purple. These metabolic pathways are involved in the synthesis of building blocks for macromolecules and redox homeostasis, needed for cell proliferation (shown in red boxes). 2PG, 2-phosphoglycerate; 3PG, 3-phoshoglycerate; ATP, adenosine triphosphate; CPT1, carnitine palmitoyltransferase I; F1,6-BP, fructose-1,6-bisphosphate; F2,6-BP, fructose-2,6-bisphosphate; F6P, fructose- 6-phosphate; FASN, fatty acid synthase; FH, fumarase; G6P, glucose-6-phosphate; GCLC, glutamate-cysteine ligase; GLS, glutaminase; Glu, glutamate; GLUT, glucose transporter type; HK2, hexokinase 2; I, complex I; IDH, isocitrate dehydrogenase; II, complex II; III, complex III; IV, complex IV; LDHA, lactate dehydrogenase A; MCT4, monocarboxylate transporter 4; ME, malic enzyme; OAA, oxaloacetate; PDH, pyruvate dehydrogenase complex; PDK1, pyruvate dehydrogenase kinase 1; PEP, phosphoenol pyruvate; PFK1, phosphofructokinase 1; PFK2, phosphofructokinase 2; PGAM1, phosphoglycerate mutase 1; PHGDH, 3-phosphoglycerate dehydrogenase; PKM2, pyruvate kinase M2; PPP, pentose phosphate pathway; R5P, ribose 5-phosphate; SDH, succinate dehydrogenase; SSP, serine synthesis pathway; TCA, tricarboxylic acid cycle; V, complex V.
Paper: The Influence of Metabolism on Drug Response in Cancer. Esther A. Zaal, et al. Front Oncol. 2018;8:500. PMC6230982, F1
Pathway figure: Metabolic pathways associated with cancer
